3-diazoavenalumate + NADH + H(+) = avenalumate + N2 + NAD(+)
Rhea reaction RHEA:79967

Left side:
- 3-diazoavenalumate: CHEBI:229670; formula C11H7N2O3, charge -1; SMILES [N-]=[N+]=C1C=C(/C=C/C=C/C(=O)[O-])C=CC1=O
- NADH [NADH(2−)]: CHEBI:57945; formula C21H27N7O14P2, charge -2; SMILES NC(=O)C1=CN([C@@H]2O[C@H](COP(=O)([O-])OP(=O)([O-])OC[C@H]3O[C@@H](n4cnc5c(N)ncnc54)[C@H](O)[C@@H]3O)[C@@H](O)[C@H]2O)C=CC1
- H(+) [hydron]: CHEBI:15378; formula H, charge 1; SMILES [H+]
Right side:
- avenalumate: CHEBI:231422; formula C11H9O3, charge -1; SMILES O=C([O-])/C=C/C=C/c1ccc(O)cc1
- N2 [dinitrogen]: CHEBI:17997; formula N2, charge 0; SMILES N#N
- NAD(+) [NAD(1−)]: CHEBI:57540; formula C21H26N7O14P2, charge -1; SMILES NC(=O)c1ccc[n+]([C@@H]2O[C@H](COP(=O)([O-])OP(=O)([O-])OC[C@H]3O[C@@H](n4cnc5c(N)ncnc54)[C@H](O)[C@@H]3O)[C@@H](O)[C@H]2O)c1
Reaction SMILES (left to right): [N-]=[N+]=C1C=C(/C=C/C=C/C(=O)[O-])C=CC1=O.NC(=O)C1=CN([C@@H]2O[C@H](COP(=O)([O-])OP(=O)([O-])OC[C@H]3O[C@@H](N4C=NC5=C4N=CN=C5N)[C@H](O)[C@@H]3O)[C@@H](O)[C@H]2O)C=CC1.[H+]>>O=C([O-])/C=C/C=C/C1=CC=C(O)C=C1.N#N.NC(=O)C1=CC=C[N+]([C@@H]2O[C@H](COP(=O)([O-])OP(=O)([O-])OC[C@H]3O[C@@H](N4C=NC5=C4N=CN=C5N)[C@H](O)[C@@H]3O)[C@@H](O)[C@H]2O)=C1
Status: approved, chemically balanced.
Cross-references: MetaCyc RXN-24102

Enzymes curated in Swiss-Prot (1 proteins, 1 organisms):
- Streptomyces sp: avaA7, 3-diazoavenalumate denitrifying reductase (P0DXD9; physiological direction left-to-right; experimental; PMID:36115045)

Literature: PMID:36115045
